MNXR163618: UDP-alpha-D-glucose:(E)-omega-(methylthio)alkyl-thiohydroximate S-beta-D-glucosyltransferase

Reaction: UDP (MNXM1102128) + Aliphatic desulfoglucosinolate (MNXM1371277) = UDP-alpha-D-glucose (MNXM1364019) + an (E)-omega-(methylsulfanyl)alkyl-thiohydroximate (MNXM491473)
Mass and charge balanced.
Compounds:
- UDP (MNXM1102128; chebi:58223), C9H11N2O12P2, charge -3, SMILES O=C1C=CN([C@@H]2O[C@H](COP(=O)([O-])OP(=O)([O-])[O-])[C@@H](O)[C@H]2O)C(=O)N1
- Aliphatic desulfoglucosinolate (MNXM1371277; keggC:C21872), C11H21NO6S2, charge 0, SMILES CSCCC/C(=N\O)S[C@@H]1O[C@H](CO)[C@@H](O)[C@H](O)[C@H]1O
- UDP-alpha-D-glucose (MNXM1364019; chebi:58885), C15H22N2O17P2, charge -2, SMILES O=C1C=CN([C@@H]2O[C@H](COP(=O)([O-])OP(=O)([O-])O[C@H]3O[C@H](CO)[C@@H](O)[C@H](O)[C@H]3O)[C@@H](O)[C@H]2O)C(=O)N1
- an (E)-omega-(methylsulfanyl)alkyl-thiohydroximate (MNXM491473; chebi:136424), C5H10NOS2, charge -1, SMILES CSCCC/C([S-])=N\O
EC numbers: 2.4.1.195 (N-hydroxythioamide S-beta-glucosyltransferase)

The same reaction in each source database:
- KEGG R12045 (UDP-alpha-D-glucose:(E)-omega-(methylthio)alkyl-thiohydroximate S-beta-D-glucosyltransferase): UDP-glucose + (E)-omega-(Methylthio)alkyl-thiohydroximate <=> UDP + Aliphatic desulfoglucosinolate
